# Mannose-1-phosphate guanyltransferase beta (gene GMPPB, UniProt Q9Y5P6, HMDBP03736, locus 3p21.31); also called GDP-mannose pyrophosphorylase B, GTP-mannose-1-phosphate guanylyltransferase beta

Organism: Homo sapiens
EC: 2.7.7.13
General function: Involved in transferase activity
Domains: Hexapep; (PF00132), NTP_transferase (PF00483)

## Reactions
reaction R00885 (experimental data)

## Pathways
Amino sugar and nucleotide sugar metabolism (map00520); Fructose and mannose metabolism (map00051); Fructose and mannose metabolism (map00051); Fructose intolerance, hereditary (SMP00725); Fructosuria (SMP00561); GDP-alpha-D-mannose biosynthesis

## Associated metabolites
D-Mannose 1-phosphate; Guanosine triphosphate; Guanosine diphosphate mannose; Guanosine diphosphate; Phosphate; Pyrophosphate

## Gene Ontology
Biological process: dolichol-linked oligosaccharide biosynthetic process; post-translational protein modification; protein N-linked glycosylation via asparagine; GDP-mannose biosynthetic process
Cellular component: mitochondrion
Function: transferase activity, transferring phosphorus-containing groups; transferase activity; catalytic activity; nucleotidyltransferase activity
Molecular function: mannose-1-phosphate guanylyltransferase activity; GTP binding
Process: metabolic process; biosynthetic process

## References
PMID 14702039, PMID 15489334, PMID 16641997